Organism: Homo sapiens

Regulation collected from pathway and interaction resources:
1. GSK3B (Glycogen synthase kinase-3 beta) inhibits [this gene product] [HINT, PhosphoPoint, PhosphoSite, REACH, SIGNOR, Sparser, iPTMnet; PMID 16825193, 19126544, 26759235, 16054087, 26589965, 32332706]
2. CREBBP (Histone lysine acetyltransferase CREBBP) activates [this gene product] [BioGRID, DIP, HINT, HPRD, Lit-BM-17, Wang; PMID 9651391, 9765204, 16799563, 8918891, 10235267]
3. CDK8 (Cyclin-dependent kinase 8) activates [this gene product] [SIGNOR, Sparser; PMID 23562092, 23730104, 23795336, 31248103]
4. EP300 (Histone acetyltransferase p300) acts on [this gene product] [BioGRID, HINT, iPTMnet; PMID 14615581, 10235267, 12640139, 20817729]
5. MAPK8 (Mitogen-activated protein kinase 8) acts on [this gene product] [PhosphoSite, iPTMnet; PMID 10915800, 18403372, 20863500, 22384276]
6. MAPK1 (Mitogen-activated protein kinase 1) activates [this gene product] [BEL-Large-Corpus, HPRD, HPRD-phos, InnateDB, PhosphoNetworks, PhosphoPoint, PhosphoSite, SIGNOR, iPTMnet, phosphoELM; PMID 10915800, 18669648, 10627507]
7. MAPK3 (Mitogen-activated protein kinase 3) activates [this gene product] [BEL-Large-Corpus, HPRD, HPRD-phos, InnateDB, PhosphoNetworks, PhosphoPoint, PhosphoSite, SIGNOR, Wang, iPTMnet, phosphoELM; PMID 10915800, 18669648, 10627507]
8. PRKAA1 (5'-AMP-activated protein kinase catalytic subunit alpha-1) inhibits [this gene product] [PhosphoSite, SIGNOR, Sparser, iPTMnet; PMID 21459323, 23825667, 21892142]
9. SP1 (Transcription factor Sp1) activates [this gene product] [HPRD, SPIKE; PMID 10224053, 18068676, 16713569]
10. PKM (Pyruvate kinase PKM) acts on [this gene product] [PhosphoSite, Sparser; PMID 29514980, 31401304]
11. PRKAA1+PRKAA2+PRKAB1+PRKAB2+PRKAG1+PRKAG2+PRKAG3 complex inhibits [this gene product] [SIGNOR; PMID 21459323, 21892142]
12. SCAP (Sterol regulatory element-binding protein cleavage-activating protein) activates (majority of sources) or inhibits [this gene product] [SIGNOR, Wang; PMID 12202038, 12242332]
13. CASP3 (Caspase-3) activates [this gene product] [ELM, Wang; PMID 7629113]
14. CCNB1+CDK1 complex activates [this gene product] [SIGNOR; PMID 16880739]
15. CDK1 (Cyclin-dependent kinase 1) activates [this gene product] [PhosphoSite, RLIMS-P, SIGNOR, iPTMnet, phosphoELM; PMID 16880739]
16. MAPK14 (Mitogen-activated protein kinase 14) acts on [this gene product] [PhosphoSite, iPTMnet; PMID 25353341]
17. MBTPS1 (Membrane-bound transcription factor site-1 protease) activates [this gene product] [SIGNOR, Wang; PMID 10644685]
18. MBTPS2 (Membrane-bound transcription factor site-2 protease) activates [this gene product] [SIGNOR, Wang; PMID 10419520]
19. PLK1 (Serine/threonine-protein kinase PLK1) activates [this gene product] [RLIMS-P, SIGNOR, iPTMnet; PMID 27579997]
20. PRKAA2 (5'-AMP-activated protein kinase catalytic subunit alpha-2) inhibits [this gene product] [SIGNOR, iPTMnet; PMID 21459323]
21. PRKACA (cAMP-dependent protein kinase catalytic subunit alpha) inhibits [this gene product] [PhosphoSite, SIGNOR, iPTMnet; PMID 16381800]
22. PRKAG2 (5'-AMP-activated protein kinase subunit gamma-2) acts on [this gene product] [SIGNOR; PMID 21459323]
23. RNF139 (E3 ubiquitin-protein ligase RNF139) inhibits [this gene product] [SIGNOR; PMID 20068067]
24. RNF20 (E3 ubiquitin-protein ligase BRE1A) inhibits [this gene product] [SIGNOR; PMID 24425205]
25. SIRT6 (NAD-dependent protein deacylase sirtuin-6) activates [this gene product] [SIGNOR; PMID 25083875]
26. SUMO1 (Small ubiquitin-related modifier 1) acts on [this gene product] [HPRD, HPRD-phos; PMID 12615929]
27. Signalling regulators without a cited paper, each activates [this gene product]: AKT1, FGF7, IGF1, INS, KLF5, NR1H2, NR1H3, RXRA, RXRB, RXRG, ZBTB7A [Wang]; PPARGC1B [KEGG]
28. Signalling regulators without a cited paper, each inhibits [this gene product]: LPIN1, REG3A [KEGG]
29. Signalling regulators without a cited paper, each acts on [this gene product]: MAPK11, MAPK12, MAPK9 [PhosphoSite]; SIK1 [iPTMnet]
30. NR1H3 (Oxysterols receptor LXR-alpha) induces transcription of [this gene product] [ExTRI, HOCOMOCO, IntAct, KEGG, NTNU.Curated, ReMap, TFactS, DoRothEA confidence A; PMID 11287605, 11694526, 12730331, 15330762, 15855229, 16112614, 16831124, 18202130, 18420801, 18684130, 18854425, 19258656, 19366697, 19716432, 19933273, 20868688, 21094755, 21266776, 21540177, 21979752, 22511764, 22984430, 24265317, 24277692, 24458133, 26120082]
31. SP1 (Transcription factor Sp1) induces transcription of [this gene product] [ExTRI, FANTOM4, HOCOMOCO, NTNU.Curated, ReMap, TFactS, TRRUST, DoRothEA confidence A; PMID 15330762, 15462672, 17449871, 18068676, 19716432, 20179320, 20971080, 21696544, 22511764, 24458133]
32. NR1H4 (Bile acid receptor) represses transcription of [this gene product] [ExTRI, GEREDB, NTNU.Curated; PMID 15146238, 15973435, 17660268, 19028791, 19496086, 20699090, 20699418]
33. [this gene product] ([this gene product]) induces transcription of [this gene product] [ExTRI, NTNU.Curated, ReMap, TFactS, DoRothEA confidence A; PMID 10918064, 15330762, 16831124, 18420801, 18838394, 19716432, 22511764]
34. FOXO1 (Forkhead box protein O1) represses transcription of [this gene product] [ExTRI, GEREDB, NTNU.Curated, Pavlidis2021, TFactS; PMID 16492665, 18202130, 20868688, 22511764, 24478438]
35. NR1H2 (Oxysterols receptor LXR-beta) induces transcription of [this gene product] [ExTRI, GEREDB, GOA, IntAct, NTNU.Curated, ReMap, TFactS, DoRothEA confidence A; PMID 11287605, 16644917, 16825483, 19258656, 26120082]
36. STAT3 (Signal transducer and activator of transcription 3) represses transcription of [this gene product] [ExTRI, GEREDB, NTNU.Curated; PMID 15240880, 15913829, 16226915, 19233843, 19913854]
37. RXRA (Retinoic acid receptor RXR-alpha) induces transcription of [this gene product] [ExTRI, KEGG, NTNU.Curated, ReMap, TFactS, DoRothEA confidence A; PMID 11287605, 11694526, 16112614, 17531980]
38. PPARA (Peroxisome proliferator-activated receptor alpha) represses transcription of [this gene product] [ExTRI, GEREDB, NTNU.Curated, TFactS; PMID 1273033, 12730331, 21540177]
39. EGR1 (Early growth response protein 1) represses transcription of [this gene product] [ExTRI, GEREDB, NTNU.Curated; PMID 18068676, 22292946]
40. NCOR1 (Nuclear receptor corepressor 1) represses transcription of [this gene product] [ExTRI, IntAct, NTNU.Curated; PMID 20339114, 26120082]
41. NFYA (Nuclear transcription factor Y subunit alpha) induces transcription of [this gene product] [JASPAR, NTNU.Curated, ReMap, TFactS, DoRothEA confidence C; PMID 15330762, 19716432]
42. PPARG (Peroxisome proliferator-activated receptor gamma) induces transcription of [this gene product] [ExTRI, NTNU.Curated; PMID 12730331, 15060163]
43. BHLHE40 (Class E basic helix-loop-helix protein 40) induces transcription of [this gene product] [NTNU.Curated, ReMap, DoRothEA confidence D; PMID 18838394]
44. BHLHE41 (Class E basic helix-loop-helix protein 41) represses transcription of [this gene product] [ExTRI, GEREDB, NTNU.Curated; PMID 18838394]
45. CEBPA (CCAAT/enhancer-binding protein alpha) induces transcription of [this gene product] [ExTRI, NTNU.Curated, PAZAR, RegNetwork, TRED, DoRothEA confidence A; PMID 23422505]
46. CEBPB (CCAAT/enhancer-binding protein beta) induces transcription of [this gene product] [SIGNOR; PMID 22355693]
47. CEBPG (CCAAT/enhancer-binding protein gamma) induces transcription of [this gene product] [ExTRI, NTNU.Curated; PMID 19811452]
48. CREBZF (CREB/ATF bZIP transcription factor) represses transcription of [this gene product] [ExTRI, NTNU.Curated; PMID 24265317]
49. ESR1 (Estrogen receptor) represses transcription of [this gene product] [ExTRI, NTNU.Curated, PAZAR, DoRothEA confidence D; PMID 24277692]
50. HNF4A (Hepatocyte nuclear factor 4-alpha) induces transcription of [this gene product] [ExTRI, NTNU.Curated, PAZAR, DoRothEA confidence D; PMID 14748724]
51. NFIL3 (Nuclear factor interleukin-3-regulated protein) represses transcription of [this gene product] [ExTRI, NTNU.Curated; PMID 23422505]
52. NR1D2 (Nuclear receptor subfamily 1 group D member 2) induces transcription of [this gene product] [ExTRI, NTNU.Curated; PMID 19682428]
53. NR5A1 (Steroidogenic factor 1) induces transcription of [this gene product] [GOA; PMID 23610160]
54. PDX1 (Pancreas/duodenum homeobox protein 1) induces transcription of [this gene product] [ExTRI, NTNU.Curated; PMID 14748724]
55. RORA (Nuclear receptor ROR-alpha) induces transcription of [this gene product] [ExTRI, NTNU.Curated; PMID 18441015]
56. SIRT1 (NAD-dependent protein deacetylase sirtuin-1) induces transcription of [this gene product] [NTNU.Curated; PMID 22984430]
57. SP3 (Transcription factor Sp3) induces transcription of [this gene product] [ExTRI, NTNU.Curated; PMID 20179320]
58. SREBF2 (Sterol regulatory element-binding protein 2) induces transcription of [this gene product] [HOCOMOCO, ReMap, TFactS, DoRothEA confidence C; PMID 10918064]
59. THRB (Thyroid hormone receptor beta) represses transcription of [this gene product] [TFactS; PMID 16794015]
60. TP53 (Cellular tumor antigen p53) represses transcription of [this gene product] [ExTRI, GEREDB, TFactS; PMID 12734185]
61. hsa-miR-128a targets the mRNA of [this gene product] [miRTarBase; PMID 23990020]
62. hsa-miR-185 targets the mRNA of [this gene product] [miRTarBase; PMID 23951060]
63. hsa-miR-33a-5p targets the mRNA of [this gene product] [miRTarBase; PMID 24300912]
64. hsa-miR-342-3p targets the mRNA of [this gene product] [miRTarBase; PMID 23951060]
65. Phosphorylation at Ser39 by MAPK14 [PhosphoSite]
66. Phosphorylation at Thr59 by PKM [PhosphoSite, Sparser; PMID 31401304]
67. Phosphorylation at Ser63 by MAPK11 [PhosphoSite]; MAPK12 [PhosphoSite]; MAPK14 [PhosphoSite]
68. Phosphorylation at Thr81 by MAPK1 [PhosphoSite]; MAPK8 [PhosphoSite]
69. Phosphorylation at Ser93 by MAPK1 [PhosphoSite]; MAPK8 [PhosphoSite]
70. Phosphorylation at Ser117 by MAPK3 [BEL-Large-Corpus, HPRD, KEA, PhosphoNetworks, PhosphoSite, SIGNOR, phosphoELM; PMID 10915800, 18669648]; MAPK1 [BEL-Large-Corpus, HPRD, KEA, PhosphoNetworks, PhosphoSite, SIGNOR, phosphoELM; PMID 10915800, 18669648]; MAPK9 [PhosphoSite]; MAPK8 [PhosphoSite]
71. Sumoylation at Lys123 by SUMO1 [HPRD; PMID 12615929]
72. Phosphorylation at Ser147 by MAPK3 [HPRD, KEA, PhosphoSite, phosphoELM; PMID 10915800, 18669648]; MAPK1 [HPRD, KEA, PhosphoSite, phosphoELM; PMID 10915800, 18669648]
73. Phosphorylation at Ser314 by PRKACA [PhosphoSite]
74. Phosphorylation at Ser338 by PRKACA [PhosphoSite, SIGNOR; PMID 16381800]
75. Phosphorylation at Ser368 by PRKACA [PhosphoSite]
76. Phosphorylation at Ser372 by PRKAA1 [PhosphoSite]
77. Phosphorylation at Ser396 by PRKAG2 [SIGNOR, Sparser; PMID 21459323, 23825667]; PRKAG1 [SIGNOR, Sparser; PMID 21459323, 23825667]; PRKAG3 [SIGNOR, Sparser; PMID 21459323, 23825667]; PRKAA1 [SIGNOR, Sparser; PMID 21459323, 23825667]; PRKAB1 [SIGNOR, Sparser; PMID 21459323, 23825667]; PRKAB2 [SIGNOR, Sparser; PMID 21459323, 23825667]; PRKAA2 [SIGNOR, Sparser; PMID 21459323, 23825667]
78. Phosphorylation at Thr402 by MAPK14 [PhosphoSite]
79. Sumoylation at Lys418 by SUMO1 [HPRD; PMID 12615929]
80. Phosphorylation at Thr424 by PLK1 [RLIMS-P, SIGNOR; PMID 27579997]
81. Phosphorylation at Thr426 by CDK8 [SIGNOR, Sparser; PMID 23562092, 23730104, 23795336, 31248103]; GSK3B [PhosphoSite, REACH, SIGNOR, Sparser; PMID 16054087, 16825193, 19126544, 32332706]; MAPK11 [PhosphoSite]; MAPK12 [PhosphoSite]; MAPK14 [PhosphoSite]
82. Phosphorylation at Ser430 by GSK3B [PhosphoSite, REACH, SIGNOR, Sparser; PMID 16054087, 16825193, 19126544, 26759235, 32332706]
83. Phosphorylation at Ser434 by GSK3B [PhosphoSite, SIGNOR; PMID 19126544]
84. Phosphorylation at Ser439 by CDK1 [KEA, PhosphoSite, RLIMS-P, SIGNOR, phosphoELM; PMID 16880739]; CCNB1 [SIGNOR; PMID 16880739]
85. Phosphorylation at Thr456 by GSK3B [PhosphoSite]
86. Phosphorylation at Ser460 by GSK3B [PhosphoSite]
87. Phosphorylation at Ser464 by GSK3B [PhosphoSite]
88. Phosphorylation at Ser467 by PLK1 [SIGNOR; PMID 27579997]
89. Phosphorylation at Ser469 by CDK1 [PhosphoSite, phosphoELM]
90. Phosphorylation at Ser486 by PLK1 [SIGNOR; PMID 27579997]
91. Binding partners, no direction known: ATXN1 [HPRD, IntAct, SPIKE; PMID 16713569, 32814053]; FBXW7 [HINT, LMPID; PMID 16054087, 16825193, 27579997]; GPR3 [KEGG]; ID2 [NetPath, SPIKE, Wang; PMID 10585876]; ID3 [HPRD, NetPath, SPIKE, Wang; PMID 10585876, 16713569]; LMNA [HPRD, IntAct, Lit-BM-17, SPIKE; PMID 11929849, 21993218, 19727227, 16713569]; MED15 [DIP, HINT, IntAct, Lit-BM-17; PMID 16799563, 10235267, 11834832, 20534441]; NR0B1 [HPRD, Lit-BM-17, SPIKE; PMID 11713202, 16713569]; REG3A [KEGG]; SIRT1 [BioGRID, HINT; PMID 20595232, 20817729]; [this gene product] [HINT, HPRD; PMID 15798184, 9634703]; TWIST2 [HPRD, Lit-BM-17, SPIKE; PMID 14654692, 16713569]; UBE2I [HPRD, SPIKE; PMID 12615929, 16713569]; YY1 [HPRD, SPIKE; PMID 10224053, 16713569]

Intercellular roles and location: intracellular, transmembrane
SIGNOR pathways: Circadian clock; Insulin Signaling; MTOR Signaling
NetPath pathways: Inhibitor of differentiation (ID)

Target: SREBF1
Identifier: P36956
Protein name: Sterol regulatory element-binding protein 1